Virus replication cycle (SBML model, repository sybila/biodivine-boolean-models) (part 1 of 2)

Organism: Severe acute respiratory syndrome coronavirus 2


Species
- ACE2:SPIKE complex_complex_EPITHELIAL CELL: symbol csa430; levels 0-1
- Nucleocapsid_complex_SARS-CoV-2: symbol csa357; levels 0-1; GO:0019013
- Nucleocapsid_complex_SARS-CoV-2: symbol csa365; levels 0-1; fixed; GO:0019013
- ACE2:SPIKE complex_complex_EPITHELIAL CELL: symbol csa368; levels 0-1
- Nucleocapsid_complex_EPITHELIAL CELL: symbol csa369; levels 0-1; GO:0019013
- Nucleocapsid_complex_SARS-CoV-2: symbol csa374; levels 0-1; fixed; GO:0019013
- Replication transcription complex:N oligomer_complex: symbol csa398; levels 0-1
- Nucleocapsid_complex_SARS-CoV-2: symbol csa387; levels 0-1; GO:0019013
- Nucleocapsid_complex_SARS-CoV-2: symbol csa389; levels 0-1; GO:0019013
- Nucleocapsid_complex_SARS-CoV-2: symbol csa391; levels 0-1; GO:0019013
- Nucleocapsid_complex_ER-GOLGI INTERMEDIATE COMPLEX: symbol csa397; levels 0-1; GO:0019013
- Replication transcription complex_complex_DOUBLE-MEMBRANE VESICLE: symbol csa410; levels 0-1
- Host translation complex_complex_EPITHELIAL CELL: symbol csa427; levels 0-1; fixed; GO:0070992
- Host translation complex_complex_ROUGH ENDOPLASMIC RETICULUM: symbol csa428; levels 0-1; fixed; GO:0070992
- Host translation complex_complex_EPITHELIAL CELL: symbol csa429; levels 0-1; fixed; GO:0070992
- ACE2:SPIKE complex_complex_SARS-CoV-2: symbol csa431; levels 0-1; fixed
- Double-membrane vesicle_complex: symbol csa438; levels 0-1; GO:0039718
- Endoplasmic reticulum_complex: symbol csa439; levels 0-1; fixed; GO:0005783
- Replication transcription complex_complex_DOUBLE-MEMBRANE VESICLE: symbol csa440; levels 0-1
- ACE2_EPITHELIAL CELL: symbol sa1462; levels 0-1; fixed
- S1_ENDOSOME: symbol sa1516; levels 0-1; InterPro IPR002551
- CTSB: symbol sa1524; levels 0-1; fixed
- CTSL: symbol sa1525; levels 0-1; fixed
- TMPRSS2: symbol sa1537; levels 0-1; fixed
- S1_default_compartment: symbol sa1539; levels 0-1; InterPro IPR002551
- Camostat mesylate_drug: symbol sa1544; levels 0-1; fixed; PubChem 2536
- ACE2_EPITHELIAL CELL: symbol sa1545; levels 0-1; fixed
- S2_EPITHELIAL CELL: symbol sa1601; levels 0-1; InterPro IPR002552
- (+)ss gRNA_rna_EPITHELIAL CELL: symbol sa1675; levels 0-1; refseq NC_045512
- N_EPITHELIAL CELL: symbol sa1685; levels 0-1; UniProt P0DTC9 N
- M_ROUGH ENDOPLASMIC RETICULUM: symbol sa1686; levels 0-1; UniProt P0DTC5
- E_ROUGH ENDOPLASMIC RETICULUM: symbol sa1687; levels 0-1; UniProt P0DTC4 E
- S_ROUGH ENDOPLASMIC RETICULUM: symbol sa1688; levels 0-1; UniProt P0DTC2 S
- pp1a: symbol sa1789; levels 0-1; UniProt P0DTC1
- pp1ab: symbol sa1790; levels 0-1; UniProt P0DTD1 rep
- M_SARS-CoV-2: symbol sa1857; levels 0-1; UniProt P0DTC5
- E_SARS-CoV-2: symbol sa1858; levels 0-1; UniProt P0DTC4 E
- S_SARS-CoV-2: symbol sa1859; levels 0-1; UniProt P0DTC2 S
- N_EPITHELIAL CELL: symbol sa1667; levels 0-1; UniProt P0DTC9 N
- Orf3a_ROUGH ENDOPLASMIC RETICULUM: symbol sa1873; levels 0-1; UniProt P0DTC3
- Orf6_ROUGH ENDOPLASMIC RETICULUM: symbol sa1874; levels 0-1; UniProt P0DTC6
- Orf7a_ROUGH ENDOPLASMIC RETICULUM: symbol sa1875; levels 0-1; UniProt P0DTC7
- Orf7b_ROUGH ENDOPLASMIC RETICULUM: symbol sa1876; levels 0-1; UniProt P0DTD8
- Orf14_ROUGH ENDOPLASMIC RETICULUM: symbol sa1877; levels 0-1; UniProt P0DTD3
- Orf9b_ROUGH ENDOPLASMIC RETICULUM: symbol sa1878; levels 0-1; UniProt P0DTD2
- Orf8_ROUGH ENDOPLASMIC RETICULUM: symbol sa1879; levels 0-1; UniProt P0DTC8
- N_EPITHELIAL CELL: symbol sa1887; levels 0-1; UniProt P0DTC9 N
- M_ER-GOLGI INTERMEDIATE COMPLEX: symbol sa1891; levels 0-1; UniProt P0DTC5
- E_ER-GOLGI INTERMEDIATE COMPLEX: symbol sa1892; levels 0-1; UniProt P0DTC4 E
- S_ER-GOLGI INTERMEDIATE COMPLEX: symbol sa1893; levels 0-1; UniProt P0DTC2 S
- FURIN: symbol sa1921; levels 0-1; fixed
- N (+)ss sgmRNA_rna: symbol sa1962; levels 0-1; GeneID 43740575
- Orf7a_SARS-CoV-2: symbol sa1986; levels 0-1; UniProt P0DTC7
- S_SARS-CoV-2: symbol sa2009; levels 0-1; fixed; UniProt P0DTC2 S
- E_SARS-CoV-2: symbol sa2023; levels 0-1; fixed; UniProt P0DTC4 E
- M_SARS-CoV-2: symbol sa2024; levels 0-1; fixed; UniProt P0DTC5
- Orf7a_SARS-CoV-2: symbol sa2025; levels 0-1; fixed; UniProt P0DTC7
- S_SARS-CoV-2: symbol sa2040; levels 0-1; fixed; UniProt P0DTC2 S
- Orf7a_SARS-CoV-2: symbol sa2060; levels 0-1; fixed; UniProt P0DTC7
- M_SARS-CoV-2: symbol sa2061; levels 0-1; fixed; UniProt P0DTC5
- E_SARS-CoV-2: symbol sa2062; levels 0-1; fixed; UniProt P0DTC4 E
- S2_EPITHELIAL CELL: symbol sa2063; levels 0-1; InterPro IPR002552
- E_EPITHELIAL CELL: symbol sa2065; levels 0-1; UniProt P0DTC4 E
- M_EPITHELIAL CELL: symbol sa2066; levels 0-1; UniProt P0DTC5
- Orf7a_EPITHELIAL CELL: symbol sa2067; levels 0-1; UniProt P0DTC7
- Orf7a (+)ss sgmRNA_rna: symbol sa2105; levels 0-1
- Orf7b (+)ss sgmRNA_rna: symbol sa2106; levels 0-1
- Orf8 (+)ss sgmRNA_rna: symbol sa2107; levels 0-1
- Orf9b (+)ss sgmRNA_rna: symbol sa2109; levels 0-1
- Orf14 (+)ss sgmRNA_rna: symbol sa2110; levels 0-1
- E (+)ss sgmRNA_rna: symbol sa2111; levels 0-1
- S (+)ss sgmRNA_rna: symbol sa2112; levels 0-1
- M (+)ss sgmRNA_rna: symbol sa2113; levels 0-1
- Orf7a_ENDOSOME: symbol sa2114; levels 0-1; UniProt P0DTC7
- M_ENDOSOME: symbol sa2116; levels 0-1; UniProt P0DTC5
- (+)ss gRNA_rna_EPITHELIAL CELL: symbol sa2153; levels 0-1; refseq NC_045512
- E_ENDOSOME: symbol sa2115; levels 0-1; UniProt P0DTC4 E
- S2_SARS-CoV-2: symbol sa2052; levels 0-1; InterPro IPR002552
- S_SARS-CoV-2: symbol sa2173; levels 0-1; fixed; UniProt P0DTC2 S
- S_SARS-CoV-2: symbol sa2178; levels 0-1; fixed; UniProt P0DTC2 S
- S2_SARS-CoV-2: symbol sa2188; levels 0-1; InterPro IPR002552
- Nsp12: symbol sa2197; levels 0-1
- Nsp13: symbol sa2198; levels 0-1
- Nsp16: symbol sa2199; levels 0-1
- Nsp10_EPITHELIAL CELL: symbol sa2200; levels 0-1
- Nsp9_EPITHELIAL CELL: symbol sa2201; levels 0-1
- Nsp8_EPITHELIAL CELL: symbol sa2202; levels 0-1
- Nsp7_EPITHELIAL CELL: symbol sa2203; levels 0-1
- Nsp6_Endoplasmic reticulum: symbol sa2204; levels 0-1
- Nsp15: symbol sa2205; levels 0-1
- Nsp14: symbol sa2206; levels 0-1
- pp1a Nsp3-11_Endoplasmic reticulum: symbol sa2220; levels 0-1; UniProt P0DTC1
- pp1ab Nsp3-16_Endoplasmic reticulum: symbol sa2221; levels 0-1; UniProt P0DTD1 rep
- pp1a Nsp6-11: symbol sa2224; levels 0-1; UniProt P0DTC1
- Nsp3: symbol sa2222; levels 0-1
- Nsp4: symbol sa2228; levels 0-1
- pp1ab nsp6-16: symbol sa2229; levels 0-1; UniProt P0DTD1 rep
- Host translation_phenotype_EPITHELIAL CELL: symbol sa2237; levels 0-1; GO:0006412
- ACE2_EPITHELIAL CELL: symbol sa2238; levels 0-1
- ACE2_default_compartment: symbol sa2239; levels 0-1
- pp1a Nsp3-11_Endoplasmic reticulum: symbol sa2240; levels 0-1; UniProt P0DTD1 rep
- Nsp5_EPITHELIAL CELL: symbol sa2241; levels 0-1
- Nsp3-4_Endoplasmic reticulum: symbol sa2242; levels 0-1
- Nsp3-4_glycosylated_Endoplasmic reticulum: symbol sa2243; levels 0-1
- pp1ab Nsp3-16_Endoplasmic reticulum: symbol sa2244; levels 0-1; UniProt P0DTD1 rep
- Orf7a_ER-GOLGI INTERMEDIATE COMPLEX: symbol sa2245; levels 0-1; UniProt P0DTC7
- Orf6_ER-GOLGI INTERMEDIATE COMPLEX: symbol sa2246; levels 0-1; UniProt P0DTC6
- Orf3a_ER-GOLGI INTERMEDIATE COMPLEX: symbol sa2247; levels 0-1; UniProt P0DTC3
- Orf8_ER-GOLGI INTERMEDIATE COMPLEX: symbol sa2248; levels 0-1; UniProt P0DTC8
- Orf9b_ER-GOLGI INTERMEDIATE COMPLEX: symbol sa2249; levels 0-1; UniProt P0DTD2
- Orf14_ER-GOLGI INTERMEDIATE COMPLEX: symbol sa2250; levels 0-1; UniProt P0DTD3
- Orf7b_ER-GOLGI INTERMEDIATE COMPLEX: symbol sa2251; levels 0-1; UniProt P0DTD8
- Orf6  (+)ss sgmRNA_rna: symbol sa2108; levels 0-1
- Orf3a (+)ss sgmRNA_rna: symbol sa2104; levels 0-1
- cellular response to exogenous dsRNA_phenotype: symbol sa2291; levels 0-1; GO:0071360
- M (-)ss sgmRNA_rna_DOUBLE-MEMBRANE VESICLE: symbol sa2292; levels 0-1
- E (-)ss sgmRNA_rna_DOUBLE-MEMBRANE VESICLE: symbol sa2294; levels 0-1
- S (-)ss sgmRNA_rna_DOUBLE-MEMBRANE VESICLE: symbol sa2295; levels 0-1
- Orf7a (-)ss sgmRNA_rna_DOUBLE-MEMBRANE VESICLE: symbol sa2296; levels 0-1
- Orf6 (-)ss sgmRNA_rna_DOUBLE-MEMBRANE VESICLE: symbol sa2297; levels 0-1
- Orf3a (-)ss sgmRNA_rna_DOUBLE-MEMBRANE VESICLE: symbol sa2298; levels 0-1
- Orf8 (-)ss sgmRNA_rna_DOUBLE-MEMBRANE VESICLE: symbol sa2299; levels 0-1
- Orf9b (-)ss sgmRNA_rna_DOUBLE-MEMBRANE VESICLE: symbol sa2300; levels 0-1
- Orf14 (-)ss sgmRNA_rna_DOUBLE-MEMBRANE VESICLE: symbol sa2301; levels 0-1
- Orf7b (-)ss sgmRNA_rna_DOUBLE-MEMBRANE VESICLE: symbol sa2302; levels 0-1
- (-)ss gRNA_rna_DOUBLE-MEMBRANE VESICLE: symbol sa2314; levels 0-1; refseq NC_045512
- Orf7b (-)ss sgmRNA_rna_EPITHELIAL CELL: symbol sa2318; levels 0-1
- Orf14 (-)ss sgmRNA_rna_EPITHELIAL CELL: symbol sa2319; levels 0-1
- Orf9b (-)ss sgmRNA_rna_EPITHELIAL CELL: symbol sa2320; levels 0-1
- Orf8 (-)ss sgmRNA_rna_EPITHELIAL CELL: symbol sa2321; levels 0-1
- Orf3a (-)ss sgmRNA_rna_EPITHELIAL CELL: symbol sa2322; levels 0-1
- Orf6 (-)ss sgmRNA_rna_EPITHELIAL CELL: symbol sa2323; levels 0-1
- Orf7a (-)ss sgmRNA_rna_EPITHELIAL CELL: symbol sa2324; levels 0-1
- S (-)ss sgmRNA_rna_EPITHELIAL CELL: symbol sa2325; levels 0-1
- E (-)ss sgmRNA_rna_EPITHELIAL CELL: symbol sa2326; levels 0-1; GeneID 43740570
- M (-)ss sgmRNA_rna_EPITHELIAL CELL: symbol sa2327; levels 0-1; GeneID 43740571
- ds gRNA_rna: symbol sa2342; levels 0-1; refseq NC_045512
- M ds sgmRNA_rna: symbol sa2343; levels 0-1
- E ds sgmRNA_rna: symbol sa2344; levels 0-1
- S ds sgmRNA_rna: symbol sa2345; levels 0-1
- Orf7a ds sgmRNA_rna: symbol sa2346; levels 0-1
- Orf6 ds sgmRNA_rna: symbol sa2347; levels 0-1
- Orf3a ds sgmRNA_rna: symbol sa2348; levels 0-1
- Orf8 ds sgmRNA_rna: symbol sa2349; levels 0-1
- Orf9b ds sgmRNA_rna: symbol sa2350; levels 0-1
- Orf14 ds sgmRNA_rna: symbol sa2351; levels 0-1
- Orf7b ds sgmRNA_rna: symbol sa2352; levels 0-1
- N ds sgmRNA_rna: symbol sa2354; levels 0-1
- N (-)ss sgmRNA_rna: symbol sa2355; levels 0-1
- Nsp1_EPITHELIAL CELL: symbol sa2216; levels 0-1
- Nsp2_EPITHELIAL CELL: symbol sa2217; levels 0-1
- Nsp1_EPITHELIAL CELL: symbol sa2356; levels 0-1
- Nsp2_EPITHELIAL CELL: symbol sa2357; levels 0-1
- Host translation_phenotype_EPITHELIAL CELL: symbol sa2358; levels 0-1; GO:0006412
- Nsp3-4_Endoplasmic reticulum: symbol sa2359; levels 0-1
- Nsp10_EPITHELIAL CELL: symbol sa2360; levels 0-1
- Nsp9_EPITHELIAL CELL: symbol sa2361; levels 0-1
- Nsp8_EPITHELIAL CELL: symbol sa2362; levels 0-1
- Nsp7_EPITHELIAL CELL: symbol sa2363; levels 0-1
- Nsp11: symbol sa2364; levels 0-1
- Nsp3-4_glycosylated_Endoplasmic reticulum: symbol sa2365; levels 0-1
- Nsp5_EPITHELIAL CELL: symbol sa2366; levels 0-1
- Nsp6_Endoplasmic reticulum: symbol sa2367; levels 0-1
- N  (-)ss sgmRNA_rna: symbol sa2353; levels 0-1; GeneID 43740575
- (-)ss gRNA_rna_EPITHELIAL CELL: symbol sa2328; levels 0-1; refseq NC_045512

Logical rules
- ACE2:SPIKE complex_complex_EPITHELIAL CELL (csa430): level 1 if sa1462 = 1 and sa2040 = 1 and sa2178 = 1; otherwise 0
   inputs: ACE2_EPITHELIAL CELL (sa1462) (activates), S_SARS-CoV-2 (sa2040) (activates), S_SARS-CoV-2 (sa2178) (activates)
   PMID 32142651, PMID 32094589
- Nucleocapsid_complex_SARS-CoV-2 (csa357): level 1 if csa430 = 1; otherwise 0
   inputs: ACE2:SPIKE complex_complex_EPITHELIAL CELL (csa430) (activates)
   PMID 32142651, PMID 32094589
- ACE2:SPIKE complex_complex_EPITHELIAL CELL (csa368): level 1 if sa2009 = 1 and sa1545 = 1 and sa2173 = 1; otherwise 0
   inputs: S_SARS-CoV-2 (sa2009) (activates), ACE2_EPITHELIAL CELL (sa1545) (activates), S_SARS-CoV-2 (sa2173) (activates)
   PMID 32142651, PMID 32094589, PMID 32155444
- Nucleocapsid_complex_EPITHELIAL CELL: level 1 if csa374 = 1 and sa2023 = 1 and sa2024 = 1 and sa2025 = 1 and sa1601 = 1 or csa365 = 1 and sa2062 = 1 and sa2060 = 1 and sa2061 = 1 and sa2052 = 1; otherwise 0
   inputs: Nucleocapsid_complex_SARS-CoV-2 (csa374) (activates), E_SARS-CoV-2 (sa2023) (activates), M_SARS-CoV-2 (sa2024) (activates), Orf7a_SARS-CoV-2 (sa2025) (activates), S2_EPITHELIAL CELL (sa1601) (activates), Nucleocapsid_complex_SARS-CoV-2 (csa365) (activates), E_SARS-CoV-2 (sa2062) (activates), Orf7a_SARS-CoV-2 (sa2060) (activates), M_SARS-CoV-2 (sa2061) (activates), S2_SARS-CoV-2 (sa2052) (activates)
   PMID 32142651, PMID 32094589, PMID 32047258, PMID 32142651, PMID 32047258
- Replication transcription complex:N oligomer_complex: level 1 if sa1887 = 1 or csa410 = 1; otherwise 0
   inputs: N_EPITHELIAL CELL (sa1887) (activates), Replication transcription complex_complex_DOUBLE-MEMBRANE VESICLE (csa410) (activates)
   PMID 28720894
- Nucleocapsid_complex_SARS-CoV-2 (csa387): level 1 if csa389 = 1; otherwise 0
   inputs: Nucleocapsid_complex_SARS-CoV-2 (csa389) (activates)
   PMID 31226023
- Nucleocapsid_complex_SARS-CoV-2 (csa389): level 1 if csa391 = 1; otherwise 0
   inputs: Nucleocapsid_complex_SARS-CoV-2 (csa391) (activates)
   PMID 31226023
- Nucleocapsid_complex_SARS-CoV-2 (csa391): level 1 if csa397 = 1; otherwise 0
   inputs: Nucleocapsid_complex_ER-GOLGI INTERMEDIATE COMPLEX (activates)
   PMID 31226023
- Nucleocapsid_complex_ER-GOLGI INTERMEDIATE COMPLEX: level 1 if csa398 = 1 and sa2153 = 1; otherwise 0
   inputs: Replication transcription complex:N oligomer_complex (activates), (+)ss gRNA_rna_EPITHELIAL CELL (sa2153) (activates)
   PMID 28720894
- Replication transcription complex_complex_DOUBLE-MEMBRANE VESICLE (csa410): level 1 if sa2200 = 1 and sa2199 = 1 and sa2205 = 1 and sa2206 = 1 and sa2198 = 1 and sa2197 = 1 and sa2201 = 1 and sa2202 = 1 and sa2203 = 1 and sa2204 = 1 and sa2222 = 1 and sa2228 = 1 and sa2367 = 1 and sa2363 = 1 and sa2362 = 1 and sa2361 = 1 and sa2360 = 1 and sa2217 = 1 and sa2357 = 1 or csa440 = 1; otherwise 0
   inputs: Nsp10_EPITHELIAL CELL (sa2200) (activates), Nsp16 (activates), Nsp15 (activates), Nsp14 (activates), Nsp13 (activates), Nsp12 (activates), Nsp9_EPITHELIAL CELL (sa2201) (activates), Nsp8_EPITHELIAL CELL (sa2202) (activates), Nsp7_EPITHELIAL CELL (sa2203) (activates), Nsp6_Endoplasmic reticulum (sa2204) (activates), Nsp3 (activates), Nsp4 (activates), Nsp6_Endoplasmic reticulum (sa2367) (activates), Nsp7_EPITHELIAL CELL (sa2363) (activates), Nsp8_EPITHELIAL CELL (sa2362) (activates), Nsp9_EPITHELIAL CELL (sa2361) (activates), Nsp10_EPITHELIAL CELL (sa2360) (activates), Nsp2_EPITHELIAL CELL (sa2217) (activates), Nsp2_EPITHELIAL CELL (sa2357) (activates), Replication transcription complex_complex_DOUBLE-MEMBRANE VESICLE (csa440) (activates)
   PMID 11907209, PMID 30632963
- Double-membrane vesicle_complex: level 1 if (sa2228 = 1 or sa2222 = 1 or sa2367 = 1 or sa2204 = 1) and csa439 = 1; otherwise 0
   inputs: Endoplasmic reticulum_complex (activates), Nsp4 (activates), Nsp3 (activates), Nsp6_Endoplasmic reticulum (sa2367) (activates), Nsp6_Endoplasmic reticulum (sa2204) (activates)
   PMID 23943763
- Replication transcription complex_complex_DOUBLE-MEMBRANE VESICLE (csa440): level 1 if csa398 = 1 and sa2153 = 1; otherwise 0
   inputs: Replication transcription complex:N oligomer_complex (activates), (+)ss gRNA_rna_EPITHELIAL CELL (sa2153) (activates)
   PMID 28720894
- S1_ENDOSOME: level 1 if (sa1524 = 1 or sa1525 = 1) and csa431 = 1; otherwise 0
   inputs: ACE2:SPIKE complex_complex_SARS-CoV-2 (activates), CTSB (activates), CTSL (activates)
   PMID 32142651
- S1_default_compartment: level 1 if (sa1921 = 1 or sa1537 = 1) and csa368 = 1 and sa1544 = 0; otherwise 0
   inputs: ACE2:SPIKE complex_complex_EPITHELIAL CELL (csa368) (activates), FURIN (activates), TMPRSS2 (activates), Camostat mesylate_drug (inhibits)
   PMID 32142651, PMID 32362314
- S2_EPITHELIAL CELL (sa1601): level 1 if sa2063 = 1; otherwise 0
   inputs: S2_EPITHELIAL CELL (sa2063) (activates)
   PMID 32047258
- (+)ss gRNA_rna_EPITHELIAL CELL (sa1675): level 1 if csa369 = 1; otherwise 0
   inputs: Nucleocapsid_complex_EPITHELIAL CELL (activates)
   PMID 31226023
   SARS-CoV-2 (+)gRNA: NC_045512.2 N: P0DTC9
- N_EPITHELIAL CELL (sa1685): level 1 if sa1962 = 1 and csa429 = 1; otherwise 0
   inputs: N (+)ss sgmRNA_rna (activates), Host translation complex_complex_EPITHELIAL CELL (csa429) (activates)
- M_ROUGH ENDOPLASMIC RETICULUM: level 1 if sa2113 = 1 and csa428 = 1; otherwise 0
   inputs: M (+)ss sgmRNA_rna (activates), Host translation complex_complex_ROUGH ENDOPLASMIC RETICULUM (activates)
   PMID 31226023, PMID 27712623
- E_ROUGH ENDOPLASMIC RETICULUM: level 1 if sa2111 = 1 and csa428 = 1; otherwise 0
   inputs: E (+)ss sgmRNA_rna (activates), Host translation complex_complex_ROUGH ENDOPLASMIC RETICULUM (activates)
   PMID 31226023, PMID 27712623
- S_ROUGH ENDOPLASMIC RETICULUM: level 1 if sa2112 = 1 and csa428 = 1; otherwise 0
   inputs: S (+)ss sgmRNA_rna (activates), Host translation complex_complex_ROUGH ENDOPLASMIC RETICULUM (activates)
   PMID 31226023, PMID 27712623
- pp1a: level 1 if sa1675 = 1 and csa427 = 1; otherwise 0
   inputs: (+)ss gRNA_rna_EPITHELIAL CELL (sa1675) (activates), Host translation complex_complex_EPITHELIAL CELL (csa427) (activates)
   PMID 31226023, PMID 27712623
- pp1ab: level 1 if sa1675 = 1 and csa427 = 1; otherwise 0
   inputs: (+)ss gRNA_rna_EPITHELIAL CELL (sa1675) (activates), Host translation complex_complex_EPITHELIAL CELL (csa427) (activates)
   PMID 31226023, PMID 27712623
- M_SARS-CoV-2 (sa1857): level 1 if sa1891 = 1; otherwise 0
   inputs: M_ER-GOLGI INTERMEDIATE COMPLEX (activates)
   PMID 31226023
- E_SARS-CoV-2 (sa1858): level 1 if sa1892 = 1; otherwise 0
   inputs: E_ER-GOLGI INTERMEDIATE COMPLEX (activates)
   PMID 31226023
- S_SARS-CoV-2 (sa1859): level 1 if sa1893 = 1; otherwise 0
   inputs: S_ER-GOLGI INTERMEDIATE COMPLEX (activates)
   PMID 31226023
- N_EPITHELIAL CELL (sa1667): level 1 if csa369 = 1; otherwise 0
   inputs: Nucleocapsid_complex_EPITHELIAL CELL (activates)
   PMID 31226023
   SARS-CoV-2 (+)gRNA: NC_045512.2 N: P0DTC9
- Orf3a_ROUGH ENDOPLASMIC RETICULUM: level 1 if sa2104 = 1 and csa428 = 1; otherwise 0
   inputs: Orf3a (+)ss sgmRNA_rna (activates), Host translation complex_complex_ROUGH ENDOPLASMIC RETICULUM (activates)
   PMID 31226023, PMID 27712623
- Orf6_ROUGH ENDOPLASMIC RETICULUM: level 1 if sa2108 = 1 and csa428 = 1; otherwise 0
   inputs: Orf6  (+)ss sgmRNA_rna (activates), Host translation complex_complex_ROUGH ENDOPLASMIC RETICULUM (activates)
   PMID 31226023, PMID 27712623
- Orf7a_ROUGH ENDOPLASMIC RETICULUM: level 1 if sa2105 = 1 and csa428 = 1; otherwise 0
   inputs: Orf7a (+)ss sgmRNA_rna (activates), Host translation complex_complex_ROUGH ENDOPLASMIC RETICULUM (activates)
   PMID 31226023, PMID 27712623
- Orf7b_ROUGH ENDOPLASMIC RETICULUM: level 1 if sa2106 = 1 and csa428 = 1; otherwise 0
   inputs: Orf7b (+)ss sgmRNA_rna (activates), Host translation complex_complex_ROUGH ENDOPLASMIC RETICULUM (activates)
   PMID 31226023, PMID 27712623
- Orf14_ROUGH ENDOPLASMIC RETICULUM: level 1 if sa2110 = 1 and csa428 = 1; otherwise 0
   inputs: Orf14 (+)ss sgmRNA_rna (activates), Host translation complex_complex_ROUGH ENDOPLASMIC RETICULUM (activates)
   PMID 31226023, PMID 27712623
- Orf9b_ROUGH ENDOPLASMIC RETICULUM: level 1 if sa2109 = 1 and csa428 = 1; otherwise 0
   inputs: Orf9b (+)ss sgmRNA_rna (activates), Host translation complex_complex_ROUGH ENDOPLASMIC RETICULUM (activates)
   PMID 31226023, PMID 27712623
- Orf8_ROUGH ENDOPLASMIC RETICULUM: level 1 if sa2107 = 1 and csa428 = 1; otherwise 0
   inputs: Orf8 (+)ss sgmRNA_rna (activates), Host translation complex_complex_ROUGH ENDOPLASMIC RETICULUM (activates)
   PMID 31226023, PMID 27712623